MNXR172087: unspecific monooxygenase

Reaction: Unknown + NADP(+) + H2O = O2 + NADPH + 7,12-dimethyltetraphene
Not balanced or not checked.
Compounds:
- Unknown (MNXM1104963; sabiorkM:7)
- NADP(+) (MNXM5; chebi:58349), C21H25N7O17P3, charge -3, SMILES NC(=O)C1=CC=C[N+]([C@@H]2O[C@H](COP(=O)([O-])OP(=O)([O-])OC[C@H]3O[C@@H](N4C=NC5=C4N=CN=C5N)[C@H](OP(=O)([O-])[O-])[C@@H]3O)[C@@H](O)[C@H]2O)=C1
- H2O (WATER; mnx:WATER), H2O, charge 0, SMILES [H]O[H]
- O2 (MNXM735438; chebi:15379), O2, charge 0, SMILES O=O
- NADPH (MNXM738702; chebi:57783), C21H26N7O17P3, charge -4, SMILES NC(=O)C1=CN([C@@H]2O[C@H](COP(=O)([O-])OP(=O)([O-])OC[C@H]3O[C@@H](N4C=NC5=C4N=CN=C5N)[C@H](OP(=O)([O-])[O-])[C@@H]3O)[C@@H](O)[C@H]2O)C=CC1
- 7,12-dimethyltetraphene (MNXM8204; chebi:254496), C20H16, charge 0, SMILES CC1=C2C=CC3=C(C=CC=C3)C2=C(C)C2=C1C=CC=C2
EC numbers: 1.14.14.1 (unspecific monooxygenase)

The same reaction in each source database:
- SABIO-RK 14189: H+ + NADPH + O2 + 7,12-Dimethylbenzo[a]anthracene = Unknown + H2O + NADP+
